# DKC1
Organism: Homo sapiens

Complexes listed under this subunit:
DKC1, NAF1, NOP10, NHP2, GAR1 [KEGG-MEDICUS]
Telomerase holoenzyme: TERT, DKC1, SMG6, WRAP53, NOP10, NHP2, GAR1 [CORUM; PMID 19179534]
DKC1 x2, WRAP53, NOP10 x2, NHP2 x2, GAR1 x2 [PDB; PDB:9qb3, PDB:8oue, PDB:8ouf, PDB:9qb2, PDB:7v9a, PDB:7trc, PDB:7bgb]
Telomerase holoenzyme complex: TERT, DKC1 x2, WRAP53, NOP10 x2, NHP2 x2, GAR1 x2 [ComplexPortal; PMID 35418675, 26581521, 18082603, 20351177, 14755292, 26400640, 28196338, 27215853, 33883742; PDB:7TRC, PDB:7BGB]